Utilization of histidine

Organism: Bacillus subtilis 168
Source: SubtiWiki functional category

Genes and their functions:
- hutG (BSU_39380): histidine utilization
   product: formiminoglutamate hydrolase
   EC: 3.5.3.8
   reaction: H2O + N-formimidoyl-L-glutamate => formamide + L-glutamate (according to UniProt)
- hutH (BSU_39350): histidine utilization
   product: histidase
   EC: 4.3.1.3
   reaction: L-histidine => NH4+ + trans-urocanate (according to Swiss-Prot)
   localization: cytoplasm (according to Swiss-Prot)
- hutI (BSU_39370): histidine utilization
   product: imidazolone-5-propionate hydrolase
   EC: 3.5.2.7
   reaction: 4-imidazolone-5-propanoate + H2O => N-formimidoyl-L-glutamate (according to UniProt)
   localization: cytoplasm (according to Swiss-Prot)
- hutM (BSU_39390): histidine uptake
   product: histidine permease
   localization: cell membrane (according to UniProt)
- hutP (BSU_39340): regulation of histidine utilization
   product: transcriptional antiterminator
   cofactors: Mg2+ [PMID 29035529]; L-His [PMID 23748184]
   effectors: HutP binds its RNA target to cause antitermination in the presence of histidine [PMID 23748184]
- hutU (BSU_39360): histidine utilization
   product: urocanase
   EC: 4.2.1.49
   reaction: 4-imidazolone-5-propanoate => H2O + trans-urocanate (according to UniProt)
   localization: cytoplasm (according to Swiss-Prot)

Parent categories: Metabolism > Amino acid/ nitrogen metabolism > Utilization of amino acids
